dialkyl phosphate(1-) (Homo sapiens): relations recorded in HumanCyc
The pairs below are inferred automatically from reactions and complexes. Any citations are for those, not for the pair itself.

dialkyl phosphate(1-) is produced from aryl dialkyl phosphate.